Gene cluster studied by experiment.
Organism: Bacteroides fragilis
Genome: CR626927.1, 4076793-4090314
Loci: BF3451-BF3464
Evidence: sequence homology analysis, microscopy
PMID: 20829291

Genes in order:

BF9343_3361, 1-717 (-)
BF9343_3362 (rfbC1), 714-1256 (-)
BF9343_3363 (rffH1), 1253-2140 (-)
BF9343_3364, 2165-2977 (-): CAZyme, GT2 + GT2_Glycos_transf_2
BF9343_3365, 2964-4019 (-): CAZyme, GT4
BF9343_3366, 4019-5095 (-)
BF9343_3367, 5050-5889 (-): CAZyme, GT2 + GT2_Glycos_transf_2
BF9343_3368, 5859-6845 (-): CAZyme, GT2 + GT2_Glycos_transf_2
BF9343_3369, 6845-7771 (-): CAZyme, GT2 + GT2_Glycos_transf_2
BF9343_3370, 7800-8795 (-): CAZyme, GT10
BF9343_3371, 8803-10023 (-)
BF9343_3372, 10024-11010 (-): signal transduction protein, Nitroreductase
BF9343_3373, 11036-12385 (-)
BF9343_3374, 12431-12508 (-): transporter, TC 9.B.146.1.4

The entry described above is capsule polysaccharide biosynthesis locus of Bacteroides fragilis (PUL0509).